EC 2.7.1.105: 6-phosphofructo-2-kinase (BRENDA) (part 11 of 11)
Reaction: ATP + beta-D-fructose 6-phosphate = ADP + beta-D-fructose 2,6-bisphosphate

Names used (continued):
- PFK2; Rattus norvegicus [Payne 2005, Payne 2007]
- PFK2/FBPase2; Rattus norvegicus, Mus musculus [Cullen 2014, Mehrotra 2013]
- PFKFB; Xenopus laevis [Pegoraro 2013]
- PFKFB-3; Mus musculus, Rattus norvegicus [Mykhalchenko 2008]
- PFKFB1; Sparus aurata, Rattus norvegicus, Xenopus laevis, Homo sapiens [Meton 2006, Langer 2012, Pegoraro 2013, Ros 2013, Minchenko 2013]
- PFKFB2; Xenopus laevis, Homo sapiens, Rattus norvegicus, Bos taurus [Pegoraro 2013, Novellasdemunt 2013, Ros 2013, Minchenko 2013, Crochet 2017]
- PFKFB2 (the bifunctional enzyme has 6-phosphofructo-2-kinase and fructose-2,6-biphosphatase activities); Homo sapiens [Yang 2019]
- PFKFB3; Homo sapiens, Rattus norvegicus, Mus musculus, Xenopus laevis [Kim 2006, Chesney 2006, Kim 2007, Kessler 2008, Clem 2008, Gomez 2009, Yalcin 2009, Li 2012, Brooke 2014, Pegoraro 2013, Ros 2013, Klarer 2014, Yalcin 2014, Clem 2013, Minchenko 2013, Lea 2016, Bao 2020]
- PFKFB3 (bifunctional enzyme with 6-phosphofructo-2-kinase and fructose-2,6-bisphosphatase activities); Homo sapiens [Lypova 2019, Yi 2019]
- PFKFB3 (gene name of isoform); Rattus norvegicus [Gomez 2009]
- PFKFB3 (the bifunctional enzyme has 6-phosphofructo-2-kinase and fructose-2,6-bisphosphatase activities); Homo sapiens [Emini Veseli 2020]
- PFKFB4; Rattus norvegicus, Xenopus laevis, Homo sapiens [Gomez 2009, Pegoraro 2013, Chesney 2014, Ros 2013, Strohecker 2015, Ros 2017]
- PFKFB4 (bifunctional enzyme with 6-phosphofructo-2-kinase and fructose-2,6-bisphosphatase activities); Homo sapiens [Yi 2019]
- PFKFB4 (gene name of isoform); Rattus norvegicus [Gomez 2009]
- phosphofructokinase-2; Escherichia coli [Cabrera 2006, Parducci 2006, Baez 2007, Baez 2009]
- phosphofructokinase-2/fructose bisphosphatase-2; Rattus norvegicus [Payne 2005]
- T-PFK2; Homo sapiens [Ros 2013]
- tPFK-2 (isoform, product of Pfkfb4 gene); Rattus norvegicus [Gomez 2009]
- uPFK-2 (isoform, product of Pfkfb3 gene); Rattus norvegicus [Gomez 2009]

References:
[Payne 2005] Payne, V.A.; Arden, C.; Wu, C.; Lange, A.J.; Agius, L. Dual role of phosphofructokinase-2/fructose bisphosphatase-2 in regulating the compartmentation and expression of glucokinase in hepatocytes (2005), Diabetes, 54, 1949-1957.
[Kim 2006] Kim, S.G.; Manes, N.P.; El-Maghrabi, M.R.; Lee, Y.H. Crystal structure of the hypoxia-inducible form of 6-phosphofructo-2-kinase/fructose-2,6-bisphosphatase (PFKFB3): a possible new target for cancer therapy (2006), J. Biol. Chem., 281, 2939-2944.
[Cabrera 2006] Cabrera, R.; Caniuguir, A; Ambrosio, A.L.B.; Guixe, V.; Garratt, R.C. Crystallization and preliminary crystallographic analysis of the tetrameric form of phosphofructokinase-2 from Escherichia coli, a member of the ribokinase family (2006), Acta Crystallogr. Sect. F, 62, 935-937.
[Payne 2007] Payne, V.A.; Arden, C.; Lange, A.J.; Agius, L. Contributions of glucokinase and phosphofructokinase-2/fructose bisphosphatase-2 to the elevated glycolysis in hepatocytes from Zucker fa/fa rats (2007), Am. J. Physiol. Regul. Integr. Comp. Physiol., 293, R618-R625.
[Parducci 2006] Parducci, R.E.; Cabrera, R.; Baez, M.; Guixe, V. Evidence for a catalytic Mg2+ ion and effect of phosphate on the activity of Escherichia coli phosphofructokinase-2: regulatory properties of a ribokinase (2006), Biochemistry, 45, 9291-9299.
[Baez 2007] Baez, M.; Cabrera, R.; Guixe´, V.; Babul, J. Unfolding pathway of the dimeric and tetrameric forms of phosphofructokinase-2 (2007), Biochemistry, 46, 6141-6148.
[Chesney 2006] Chesney, J. 6-Phosphofructo-2-kinase/fructose-2,6-bisphosphatase and tumor cell glycolysis (2006), Curr. Opin. Clin. Nutr. Metab. Care, 9, 535-539.
[Meton 2006] Meton, I.; Egea, M.; Anemaet, I.G.; Fernandez, F.; Baanante, I.V. : Sterol regulatory element binding protein-1a transactivates 6-phosphofructo-2-kinase/fructose-2,6-bisphosphatase gene promoter (2006), Endocrinology, 147, 3446-3456.
[Kim 2007] Kim, S.G.; Cavalier, M.; El-Magrabi, M.R.; Lee, Y.M. A direct substratesubstrate interaction found in the kinase domain of the bifunctional enzyme, 6-phosphofructo-2-kinase/fructose-2,6-bisphosphatase (2007), J. Biol. Chem., 370, 14-26.
[Kessler 2008] Kessler, R.; Bleichert, F.; Warnke, J.P.; Eschrich, K. 6-Phosphofructo-2-kinase/fructose-2,6-bisphosphatase (PFKFB3) is up-regulated in high-grade astrocytomas (2008), J. Neurooncol., 86, 257-264.
[Clem 2008] Clem, B.; Telang, S.; Clem, A.; Yalcin, A.; Meier, J.; Simmons, A.; Rasku, M.A.; Arumugam, S.; Dean, W.L.; Eaton, J.; Lane, A.; Trent, J.O.; Chesney, J. Small-molecule inhibition of 6-phosphofructo-2-kinase activity suppresses glycolytic flux and tumor growth (2008), Mol. Cancer Ther., 7, 110-120.
[Mykhalchenko 2008] Mykhalchenko, V.G.; Minchenko, D.O.; Tsuchihara, K.; Moenner, M.; Komisarenko, S.V.; Bikfalvi, A.; Esumi, H.; Minchenko, O.H. Expression of mouse 6-phosphofructo-2-kinase/fructose-2,6-bisphosphatase-3 mRNA alternative splice variants in hypoxia (2008), Ukr. Biokhim. Zh., 80, 19-25.
[Gomez 2009] Gomez, M.; Navarro-Sabate, A.; Manzano, A.; Duran, J.; Obach, M.; Bartrons, R. Switches in 6-phosphofructo-2-kinase isoenzyme expression during rat sperm maturation (2009), Biochem. Biophys. Res. Commun., 387, 330-335.
[Baez 2009] Baez, M.; Babul, J. Reversible unfolding of dimeric phosphofructokinase-2 from Escherichia coli reveals a dominant role of inter-subunit contacts for stability (2009), FEBS Lett., 583, 2054-2060.
[Yalcin 2009] Yalcin, A.; Clem, B.F.; Simmons, A.; Lane, A.; Nelson, K.; Clem, A.L.; Brock, E.; Siow, D.; Wattenberg, B.; Telang, S.; Chesney, J. Nuclear targeting of 6-phosphofructo-2-kinase (PFKFB3) increases proliferation via cyclin-dependent kinases (2009), J. Biol. Chem., 284, 24223-24232.
[Langer 2012] Langer, S.; Okar, D.A.; Schultz, J.; Lenzen, S.; Baltrusch, S. Dimer interface rearrangement of the 6-phosphofructo-2-kinase/fructose 2,6-bisphosphatase rat liver isoenzyme by cAMP-dependent Ser-32 phosphorylation (2012), FEBS Lett., 586, 1419-1425.
[Li 2012] Li, H.; Guo, X.; Xu, H.; Woo, S.; Halim, V.; Morgan, C.; Wu, C. A role for inducible 6-phosphofructo-2-kinase in the control of neuronal glycolysis (2012), J. Nutr. Biochem., 24, :1153-1158.
[Brooke 2014] Brooke, D.G.; van Dam, E.M.; Watts, C.K.; Khoury, A.; Dziadek, M.A.; Brooks, H.; Graham, L.J.; Flanagan, J.U.; Denny, W.A. Targeting the Warburg Effect in cancer; relationships for 2-arylpyridazinones as inhibitors of the key glycolytic enzyme 6-phosphofructo-2-kinase/2,6-bisphosphatase 3 (PFKFB3) (2014), Bioorg. Med. Chem., 22, 1029-1039.
[Pegoraro 2013] Pegoraro, C.; Maczkowiak, F.; Monsoro-Burq, A.H. Pfkfb (6-phosphofructo-2-kinase/fructose-2,6-bisphosphatase) isoforms display a tissue-specific and dynamic expression during Xenopus laevis development (2013), Gene Expr. Patterns, 13, 203-211.
[Novellasdemunt 2013] Novellasdemunt, L.; Tato, I.; Navarro-Sabate, A.; Ruiz-Meana, M.; Mendez-Lucas, A.; Perales, J.C.; Garcia-Dorado, D.; Ventura, F.; Bartrons, R.; Rosa, J.L. Akt-dependent activation of the heart 6-phosphofructo-2-kinase/fructose-2,6-bisphosphatase (PFKFB2) isoenzyme by amino acids (2013), J. Biol. Chem., 288, 10640-10651.
[Chesney 2014] Chesney, J.; Clark, J.; Klarer, A.C.; Imbert-Fernandez, Y.; Lane, A.N.; Telang, S. Fructose-2,6-bisphosphate synthesis by 6-phosphofructo-2-kinase/fructose-2,6-bisphosphatase 4 (PFKFB4) is required for the glycolytic response to hypoxia and tumor growth (2014), Oncotarget, 5, 6670-6686.
[Cullen 2014] Cullen, K.S.; Al-Oanzi, Z.H.; OHarte, F.P.; Agius, L.; Arden, C. Glucagon induces translocation of glucokinase from the cytoplasm to the nucleus of hepatocytes by transfer between 6-phosphofructo 2-kinase/fructose 2,6-bisphosphatase-2 and the glucokinase regulatory protein (2014), Biochim. Biophys. Acta, 1843, 1123-1134.
[Ros 2013] Ros, S.; Schulze, A. Balancing glycolytic flux: the role of 6-phosphofructo-2-kinase/fructose 2,6-bisphosphatases in cancer metabolism (2013), Cancer Metab., 1, 8.
[Klarer 2014] Klarer, A.C.; ONeal, J.; Imbert-Fernandez, Y.; Clem, A.; Ellis, S.R.; Clark, J.; Clem, B.; Chesney, J.; Telang, S. Inhibition of 6-phosphofructo-2-kinase (PFKFB3) induces autophagy as a survival mechanism (2014), Cancer Metab., 2, 2.
[Yalcin 2014] Yalcin, A.; Clem, B.F.; Imbert-Fernandez, Y.; Ozcan, S.C.; Peker, S.; ONeal, J.; Klarer, A.C.; Clem, A.L.; Telang, S.; Chesney, J. 6-Phosphofructo-2-kinase (PFKFB3) promotes cell cycle progression and suppresses apoptosis via Cdk1-mediated phosphorylation of p27 (2014), Cell Death Dis., 5, e1337.
[Clem 2013] Clem, B.F.; ONeal, J.; Tapolsky, G.; Clem, A.L.; Imbert-Fernandez, Y.; Kerr, D.A.; Klarer, A.C.; Redman, R.; Miller, D.M.; Trent, J.O.; Telang, S.; Chesney, J. Targeting 6-phosphofructo-2-kinase (PFKFB3) as a therapeutic strategy against cancer (2013), Mol. Cancer Ther., 12, 1461-1470.
[Mehrotra 2013] Mehrotra, A.; Trigun, S.K. Moderate grade hyperammonemia activates lactate dehydrogenase-4 and 6-phosphofructo-2-kinase to support increased lactate turnover in the brain slices (2013), Mol. Cell. Biochem., 381, 157-161.
[Strohecker 2015] Strohecker, A.M.; Joshi, S.; Possemato, R.; Abraham, R.T.; Sabatini, D.M.; White, E. Identification of 6-phosphofructo-2-kinase/fructose-2,6-bisphosphatase as a novel autophagy regulator by high content shRNA screening (2015), Oncogene, 34, 5662-5676.
[Minchenko 2013] Minchenko, D.; Lypova, N.; Harmash, Y.; Kulinich, A.; Marunych, R.; Karbovskyi, L.; Minchenko, O. Expression of genes encoded 6-phosphofructo-2-kinase/fructose-2,6-bisphosphatase and 6-phosphofructo-1-kinase in U87 glioma cells with ERN1 loss of function: hypoxic regulation (2013), Res. J. Pharm. Biol. Chem. Sci., 4, 28-42.
[Lea 2016] Lea, M.A.; Guzman, Y.; Desbordes, C. Inhibition of growth by combined treatment with inhibitors of lactate dehydrogenase and either phenformin or inhibitors of 6-phosphofructo-2-kinase/fructose-2,6-bisphosphatase 3 (2016), Anticancer Res., 36, 1479-1488 .
[Ros 2017] Ros, S.; Floeter, J.; Kaymak, I.; Da Costa, C.; Houddane, A.; Dubuis, S.; Griffiths, B.; Mitter, R.; Walz, S.; Blake, S.; Behrens, A.; Brindle, K.M.; Zamboni, N.; Rider, M.H.; Schulze, A. 6-Phosphofructo-2-kinase/fructose-2,6-biphosphatase 4 is essential for p53-null cancer cells (2017), Oncogene, 36, 3287-3299 .
[Crochet 2017] Crochet, R.; Kim, J.; Lee, H.; Yim, Y.; Kim, S.; Neau, D.; Lee, Y. Crystal structure of heart 6-phosphofructo-2-kinase/fructose-2,6-bisphosphatase (PFKFB2) and the inhibitory influence of citrate on substrate binding (2017), Proteins, 85, 117-124 .
[Yang 2019] Yang, H.; Shu, Z.; Jiang, Y.; Mao, W.; Pang, L.; Redwood, A.; Jeter-Jones, S.L.; Jennings, N.B.; Ornelas, A.; Zhou, J.; Rodriguez-Aguayo, C.; Bartholomeusz, G.; Iles, L.R.; Zacharias, N.M.; Millward, S.W.; Lopez-Berestein, G.; Le, X.F.; Ahmed, A.A.; Piwnica-Worms, H.; Sood, A.K.; Bast, R.C.; Lu, Z. 6-Phosphofructo-2-kinase/fructose-2,6-biphosphatase-2 regulates TP53-dependent paclitaxel sensitivity in ovarian and breast cancers (2019), Clin. Cancer Res., 25, 5702-5716 .
[Emini Veseli 2020] Emini Veseli, B.; Perrotta, P.; Van Wielendaele, P.; Lambeir, A.M.; Abdali, A.; Bellosta, S.; Monaco, G.; Bultynck, G.; Martinet, W.; De Meyer, G.R.Y. Small molecule 3PO inhibits glycolysis but does not bind to 6-phosphofructo-2-kinase/fructose-2,6-bisphosphatase-3 (PFKFB3) (2020), FEBS Lett., 594, 3067-3075 .
[Lypova 2019] Lypova, N.; Telang, S.; Chesney, J.; Imbert-Fernandez, Y. Increased 6-phosphofructo-2-kinase/fructose-2,6-bisphosphatase-3 activity in response to EGFR signaling contributes to non-small cell lung cancer cell survival (2019), J. Biol. Chem., 294, 10530-10543 .
[Bao 2020] Bao, J.; Wu, Y.; Wang, L.; Zhu, Y. The role of 6-phosphofructo-2-kinase/fructose-2,6-bisphosphatase-3 in esophageal squamous cell carcinoma (2020), Medicine (Baltimore), 99, e19626 .
[Yi 2019] Yi, M.; Ban, Y.; Tan, Y.; Xiong, W.; Li, G.; Xiang, B. 6-Phosphofructo-2-kinase/fructose-2,6-biphosphatase 3 and 4 A pair of valves for fine-tuning of glucose metabolism in human cancer (2019), Mol. Metab., 20, 1-13 .